Parathion
Musca domestica, Comparative Toxicogenomics Database, MeSH D010278

Interactions in context:
- ALPHA-EST7 gene mutant form results in decreased susceptibility to Parathion (PMID 15174280)
